Candidate Homo sapiens genes, from OCR of the figure and alias matching: GJA1, HIF1A, IL10, NFKB1, GABPA, NFE2L2, IL1A, IL1B, IL6, CXCL8, EP300, H1-0, H1-1, H1-2, H1-3, H1-4, H1-5, H1-6, H1-7, H1-8, H1-10, H2AB1, H2AJ, H2AZ2, H2AX, MACROH2A1, MACROH2A2, H2AZ1, H2AC1, H2AC6, H2AC7, H2AC12, H2AC14, H2AC21, H2AC20, H2AC25, H2BC1, H2BC3, H2BC5, H2BC9, H2BC11, H2BC12, H2BC13, H2BC14, H2BC15, H2BC17, H2BC18, H2BC19P, H2BC20P, H2BC21, H2BC26, H2BC12L, H2BW2, H2BW1, H3-4, H3-5, H4C7, IL17A

Caption: Regulatory Role of HIF-1α on Key Inflammatory Factors. HIF-1α upregulates IL-1β and IL-6 through the NF-κB signaling pathway; HIF-1α binds to the IL-10 and IFN-γ promoters at the HRE to upregulate IL-10 and IFN-γ; Inhibition of IL-8 expression by HIF-1α is associated with downregulation of nuclear factor erythroid 2-related factor 2 (Nrf2) By activation of retinoid-related orphan nuclear receptor γt (RORγt), or in conjunction with RORγt, HIF-1α upregulates IL-17 through p300 recruitment and histone acetylation. List of abbreviations: HIF-1α: Hypoxia Inducible Factor-1, IL-1β: Interleukin-1β, IL-6: Interleukin-6, NF-κB: Nuclear Factor-κB, IL-10: Interleukin-10, IFN-γ: Interferon-γ, HRE: Hypoxia response elements, IL-8: Interleukin-8, Nrf2: Nuclear factor erythroid 2-related factor 2, RORγt: Retinoid-related orphan nuclear receptor γt, IL-17: Interleukin-17
Paper: HIF-1α: a bridge connecting sepsis and acute respiratory distress syndrome. Shi-Yan Liu, et al. Eur J Med Res. 2025;30(NA). PMC12399009, F3
Pathway figure: Regulatory Role of HIF-1A on Key Inflammatory Factors
